# Lanceotoxin A
KEGG compound C08872

[Properties]
Formula: C32H44O12
Exact mass: 620.2833
Mol weight: 620.68

[Classification]
Phytochemical compounds > Terpenoids > Steroids > Bufanolide

[Cross-references]
CAS: 93771-82-5
PubChem: 11065
ChEBI: 6371
KNApSAcK: C00003628
NIKKAJI: J2.767.254J
